Reaction catalysed:
- Xm-(1->4)-beta-D-GlcpN-(1->4)-beta-D-GlcpNAc-(1->4)-Xn + H2O = Xm-(1->4)-beta-D-GlcpN-(1->4)-alpha-D-GlcpNAc + Xn

This is EC 3.2.1.229, chitinosanase.
Other names: chitosan hydrolase
Class: Hydrolases (EC 3.-.-.-) > Glycosylases (EC 3.2.-.-) > Glycosidases, i.e. enzymes hydrolyzing O- and S-glycosyl compounds (EC 3.2.1.-)
Comments:
- X = ((->4)-beta-D-GlcpN/GlcNAc-(1->)); m larger than 1; n larger than= 0.
- The enzyme is an endohydrolase that cleaves after the GlcN-GlcNAc diad in partially acetylated chitosan with subsite -2 specific for GlcN and subsite -1 specific for GlcNAc.
- The enzyme does not cleave fully deacetylated chitosans which are cleaved by chitosanases (EC 3.2.1.132) and glucosaminidases (EC 3.2.1.165) or fully acetylated chitins which are cleaved by chitinases (EC 3.2.1.14, EC 3.2.1.200, EC 3.2.1.201, EC 3.2.1.202) and N-acetylglucosaminidases (EC 3.2.1.52).
- The protein was found in the medium in which the plant pathogenic fungus Alternaria alternata was grown.
